N-acyl serinol biosynthetic gene cluster from Bacillus sp. 2_A_57_CT2 (MIBiG BGC0001683)

Organism: Bacillus sp. 2_A_57_CT2 (NCBI taxon 665959)
Biosynthetic class: other
Locus: ACWD01000051.1, positions 3723-8053
Annotation: completeness unknown, quality questionable.

Compounds
- N-acyl serinol: C19H39NO3, 329.5200 Da; class Linear; SMILES OCC(CO)NC(CCCCCCCCCCCCCCC)=O; bioactivity: anticancer at 100.0 micromolar; structure evidence: MS/MS [doi:10.1038/nature23874]

Genes, in cluster order
- HMPREF1013_03456 (EFV76278.1; 192 aa, + strand): hypothetical protein
- HMPREF1013_03457 (EFV76279.1; 536 aa, + strand): serine-pyruvate aminotransferase. predicted role: biosynthetic, additional; domain order Aminotran_5
- HMPREF1013_03458 (EFV76280.1; 609 aa, + strand): phosphoglycerol transferase
- HMPREF1013_03459 (EFV76281.1; 101 aa, + strand): hypothetical protein

References: PMID 28854168, doi:10.1038/nature23874, doi:10.1074/jbc.275.1.177